RTTN (Homo sapiens): relations recorded in Comparative Toxicogenomics Database
Gene-to-gene relations here were derived automatically, often by joining two papers through a shared chemical. They need not mean that one gene acts on the other.

RTTN has its expression controlled by FGF2 [PMID 37664457].
RTTN is affected by (-)-epigallocatechin 3-gallate [PMID 22079256]; 2-palmitoylglycerol [PMID 37199045]; CGP 52608 [PMID 28238834]; acrolein [PMID 32699268]; aflatoxin B1 [PMID 27153756, 30157460]; all-trans-retinoic acid [PMID 23724009, 33167477]; alpha-pinene [PMID 32699268]; arsenite(3-) [PMID 22959463]; benzo[a]pyrene [PMID 32234424]; bisphenol A [PMID 31601247]; cadmium atom [PMID 35301059]; caffeine [PMID 35688186]; calcitriol [PMID 21592394]; chloropicrin [PMID 26352163]; cyclosporin A [PMID 25562108]; dioxygen [PMID 26516004]; doxorubicin [PMID 29803840]; ethyl methanesulfonate [PMID 23649840]; formaldehyde [PMID 23649840]; geldanamycin [PMID 26705709]; hydrogen peroxide [PMID 21179406]; lead(0) [PMID 28903495]; methyl methanesulfonate [PMID 23649840]; ozone [PMID 32699268]; paracetamol [PMID 22230336, 33387578].
RTTN is affected by phenobarbital [PMID 19159669]; potassium chromate [PMID 22079256]; temozolomide [PMID 31758290]; testosterone [PMID 21592394, 33359661]; trichostatin A [PMID 28542535]; valproic acid [PMID 23179753]; volatile organic compound [PMID 32699268]; vorinostat [PMID 27188386].
RTTN is in a complex with RORA.